Trecetilide (INN)
KEGG drug D09759

## Properties
Formula: C21H37FN2O3S
Exact mass: 416.2509
Mol weight: 416.60

## Efficacy
Antiarrhythmic, Potassium channel blocker

## Targets
KCNH2

## Classification
Target-based classification of drugs > Ion channels > Voltage-gated ion channels > Potassium channels > KCNH2

## Comment
Class III antiarrhythmic agent
Sematilide derivative
Chemical structure group: DG02906

## Cross-references
CAS: 180918-68-7
PubChem: 124490499
ChEBI: 177812
LigandBox: D09759
